Organism: Homo sapiens
Source: TRRUST v2
Content: regulatory links found by sentence-based text mining and checked by hand

Activated targets (1):
- PRL (prolactin): PMID 16879162

Repressed targets (11):
- GNRH1 (gonadotropin releasing hormone 1): PMID 19106114
- HES1 (hes family bHLH transcription factor 1): PMID 21425961
- IFNA1 (interferon alpha 1): PMID 12242290
- IRF2 (interferon regulatory factor 2): PMID 12242290
- IRF7 (interferon regulatory factor 7): PMID 12242290
- JUN (Jun proto-oncogene, AP-1 transcription factor subunit): PMID 21425961
- NKX3-1 (NK3 homeobox 1): PMID 21425961
- RUNX1 (RUNX family transcription factor 1): PMID 21425961
- RUNX2 (RUNX family transcription factor 2): PMID 21425961
- TERT (telomerase reverse transcriptase): PMID 21300782
- TRIB2 (tribbles pseudokinase 2): PMID 21425961

Targets, direction not stated (4):
- DUX4 (double homeobox 4): PMID 23206257
- FSHB (follicle stimulating hormone subunit beta): PMID 18339718
- LHB (luteinizing hormone subunit beta): PMID 19106114
- TBX4 (T-box transcription factor 4): PMID 20598276

Transcription factor: PITX1 (paired like homeodomain 1)
